Caption: miRNA biosynthetic pathway and tools available for miRNA functional analysis. Primary miRNA (pri-miRNA) transcripts are produced by RNA polymerase II (RNA pol-II) and processed by the endonuclease Drosha and its cofactors in the nucleus. The resulting hairpin-shaped precursor miRNA (pre-miRNA) is transported to the cytoplasm via Exportin-5 for further processing by Dicer, an RNase-like enzyme, creating a 21-nucleotide miRNA duplex (miRNA5p–miRNA3p). The mature single-stranded miRNA is assembled into the miRNA-induced silencing effector complex (RISC). The RISC is then guided by the miRNA to complementary mRNA target sequences. Perfect sequence complementarity to the target mRNA results in mRNA degradation. Translational repression is initiated in cases of imperfect seed-region pairing. Modes of action of available tools to study miRNA-mediated functional aspects are also depicted. Lenti- or adeno-associated viral particles carrying pre-miRNA or coding sequences for either miRNA inhibitors or miRNA sponges are used to circumvent the problems of cellular uptake and to achieve long-term expression. miRNA mimics are synthetic double-stranded oligos; following cellular uptake one of the strands (the active strand) is incorporated into the RISC and directs downstream mechanisms to downregulate the mRNA target. The other strand (the passive strand) is degraded. miRNA inhibitors are single-stranded chemically modified oligonucleotides containing a sequence complementary to either the seed region or the complete sequence of the targeted miRNA. miRNA sponges are also like inhibitors but contain multiple sequences in tandem. Following cellular uptake of inhibitors or sponges, the endogenous miRNA is scavenged and cannot be incorporated into the RISC and contribute to mRNA cleavage or translational repression. miRNA target protectors work at the target mRNA level. Following cellular uptake, the target protectors bind to and block the miRNA-binding sites of the target mRNA from the RISC, ultimately resulting in bypass of RISC-associated mRNA cleavage or translational repression.
Paper: Noncoding RNAs: key molecules in understanding and treating pain. Kiran Kumar Bali, et al. Trends Mol Med. 2014 Aug;20(8):437-448. PMC4123187, F1
Pathway figure: miRNA biosynthetic pathway and tools available for miRNA functional analysis
